Ovol2 (MGI:MGI:1338039)
GO-CAM causal activity model. Organism: Mus musculus.

Annotated activities:
- Ovol2 has DNA binding [PMID 15225875]
- Ovol2 has DNA-binding transcription activator activity, RNA polymerase II-specific; input Zeb1; occurs in keratinocyte [PMID 24735878]
- Ovol2 has DNA-binding transcription factor activity [PMID 9468311]
- Ovol2 has chromatin binding; input Trp63; occurs in keratinocyte [PMID 24735878]
- Ovol2 has chromatin binding; input Zeb1; occurs in keratinocyte [PMID 24735878]
- Ovol2 has chromatin binding; input Snai2 [PMID 24735878]
- Ovol2 has chromatin binding; input Vim; occurs in keratinocyte [PMID 24735878]
- Ovol2 has chromatin binding; input Myc; occurs in keratinocyte [PMID 24735878]
- Ovol2 acts causally upstream of or within negative regulation of DNA-templated transcription [PMID 15225875]
- Ovol2 acts causally upstream of or within heart looping [PMID 17573777]
- Ovol2 acts causally upstream of or within positive regulation of DNA-templated transcription [PMID 15225875]
- Ovol2 acts causally upstream of or within heart trabecula formation [PMID 17573777]
- Ovol2 acts causally upstream of or within angiogenesis [PMID 17573777]
- Ovol2 acts causally upstream of or within positive regulation of keratinocyte differentiation [PMID 24735878]
- Ovol2 acts causally upstream of or within heart development (results in development of heart) [PMID 16423343]
- Ovol2 acts causally upstream of or within neural crest cell migration (occurs in branchial arch; results in movement of migratory cranial neural crest cell) [PMID 16423343]
- Ovol2 acts causally upstream of or within embryonic digestive tract morphogenesis [PMID 16423343]
- Ovol2 acts causally upstream of or within negative regulation of cell population proliferation [PMID 16423343]
- Ovol2 acts causally upstream of or within labyrinthine layer blood vessel development (results in development of extraembryonic component) [PMID 17573777]
- Ovol2 acts causally upstream of or within epidermis development [PMID 24735878]
- Ovol2 acts causally upstream of or within dorsal/ventral pattern formation (occurs in future spinal cord neural fold) [PMID 16423343]
- Ovol2 acts causally upstream of or within endocardium formation (results in formation of anatomical entity heart) [PMID 17573777]
- Ovol2 acts causally upstream of or within negative regulation of stem cell proliferation [PMID 24735878]
- Ovol2 acts causally upstream of or within neural fold formation [PMID 16423343]
Other statements:
- Ovol2 (located in nucleus (part of basal cell of epidermis)) [PMID 24735878]
- Ovol2 (located in nucleus (part of epidermis basal layer)) [PMID 17049212]
- Ovol2 (located in nucleus) [PMID 9468311]